Tgfbr3: innate immunity interactions
Curated in InnateDB. Organism: Mus musculus.

Gfi1 interacts with Tgfbr3 (physical association; Tgfbr3 dna). chromatin immunoprecipitation assay, natural helper lymphocyte, PMID 24141388